EC 3.2.1.18: exo-alpha-sialidase (BRENDA) (part 5 of 21)
Reaction: colominic acid + H2O = sialic acid + lactose

Substrates and products (continued):
- 4-nitrophenyl O-(3,5-dideoxy-5-fluoro-D-glycero-alpha-D-galacto-2-nonulopyranosylonic acid)-(2-3)-O-beta-D-galactopyranoside + H2O -> ?; Salmonella enterica subsp. enterica serovar Typhimurium, Streptococcus pneumoniae, Vibrio cholerae serotype O1, Pasteurella multocida [Cao 2009]
- 4-nitrophenyl O-(3,5-dideoxy-5-fluoro-D-glycero-alpha-D-galacto-2-nonulopyranosylonic acid)-(2-6)-O-beta-D-galactopyranoside + H2O -> ?; Salmonella enterica subsp. enterica serovar Typhimurium, Streptococcus pneumoniae, Vibrio cholerae serotype O1, Pasteurella multocida [Cao 2009]
- 4-nitrophenyl O-(3,5-dideoxy-D-glycero-alpha-D-galacto-2-nonulopyranosylonic acid)-(2-3)-O-beta-D-galactopyranoside + H2O -> ?; Salmonella enterica subsp. enterica serovar Typhimurium, Streptococcus pneumoniae, Vibrio cholerae serotype O1, Pasteurella multocida [Cao 2009]
- 4-nitrophenyl O-(3,5-dideoxy-D-glycero-alpha-D-galacto-2-nonulopyranosylonic acid)-(2-3)-O-beta-D-galactopyranoside + H2O -> ? (about 30% cleavage); Clostridium perfringens [Cao 2009]
- 4-nitrophenyl O-(3,5-dideoxy-D-glycero-alpha-D-galacto-2-nonulopyranosylonic acid)-(2-6)-O-beta-D-galactopyranoside + H2O -> ?; Salmonella enterica subsp. enterica serovar Typhimurium, Streptococcus pneumoniae, Vibrio cholerae serotype O1, Pasteurella multocida [Cao 2009]
- 4-nitrophenyl O-(3,5-dideoxy-D-glycero-alpha-D-galacto-2-nonulopyranosylonic acid)-(2-6)-O-beta-D-galactopyranoside + H2O -> ? (about 5% cleavage); Clostridium perfringens [Cao 2009]
- 4-nitrophenyl O-(3-deoxy-5-O-methyl-D-glycero-alpha-D-galacto-2-nonulopyranosylonic acid)-(2-3)-O-beta-D-galactopyranoside + H2O -> ?; Salmonella enterica subsp. enterica serovar Typhimurium, Streptococcus pneumoniae, Vibrio cholerae serotype O1, Pasteurella multocida [Cao 2009]
- 4-nitrophenyl O-(3-deoxy-5-O-methyl-D-glycero-alpha-D-galacto-2-nonulopyranosylonic acid)-(2-6)-O-beta-D-galactopyranoside + H2O -> ?; Salmonella enterica subsp. enterica serovar Typhimurium, Streptococcus pneumoniae, Vibrio cholerae serotype O1, Pasteurella multocida [Cao 2009]
- 4-nitrophenyl O-(5-azido-3,5-dideoxy-D-glycero-alpha-D-galacto-2-nonulopyranosylonic acid)-(2-3)-O-beta-D-galactopyranoside + H2O -> ?; Salmonella enterica subsp. enterica serovar Typhimurium, Streptococcus pneumoniae, Vibrio cholerae serotype O1, Pasteurella multocida [Cao 2009]
- 4-nitrophenyl O-(5-azido-3,5-dideoxy-D-glycero-alpha-D-galacto-2-nonulopyranosylonic acid)-(2-6)-O-beta-D-galactopyranoside + H2O -> ?; Salmonella enterica subsp. enterica serovar Typhimurium, Streptococcus pneumoniae, Vibrio cholerae serotype O1, Pasteurella multocida [Cao 2009]
- 4-nitrophenyl O-[5-(2-azidoacetamido)-3,5-dideoxy-D-glycero-alpha-D-galacto-2-nonulopyranosylonic acid]-(2-3)-O-beta-D-galactopyranoside + H2O -> ?; Salmonella enterica subsp. enterica serovar Typhimurium, Streptococcus pneumoniae, Vibrio cholerae serotype O1, Pasteurella multocida [Cao 2009]
- 4-nitrophenyl O-[5-(2-azidoacetamido)-3,5-dideoxy-D-glycero-alpha-D-galacto-2-nonulopyranosylonic acid]-(2-3)-O-beta-D-galactopyranoside + H2O -> ? (less than 10% cleavage); Clostridium perfringens [Cao 2009]
- 4-nitrophenyl O-[5-(2-azidoacetamido)-3,5-dideoxy-D-glycero-alpha-D-galacto-2-nonulopyranosylonic acid]-(2-6)-O-beta-D-galactopyranoside + H2O -> ?; Salmonella enterica subsp. enterica serovar Typhimurium, Streptococcus pneumoniae, Vibrio cholerae serotype O1, Pasteurella multocida [Cao 2009]
- 4-nitrophenyl O-[5-(2-azidoacetamido)-3,5-dideoxy-D-glycero-alpha-D-galacto-2-nonulopyranosylonic acid]-(2-6)-O-beta-D-galactopyranoside + H2O -> ? (less than 5% cleavage); Clostridium perfringens [Cao 2009]
- 4-nitrophenyl O-[5-(2-fluoroacetamido)-3,5-dideoxy-D-glycero-alpha-D-galacto-2-nonulopyranosylonic acid]-(2-3)-O-beta-D-galactopyranoside + H2O -> ?; Salmonella enterica subsp. enterica serovar Typhimurium, Streptococcus pneumoniae, Vibrio cholerae serotype O1, Pasteurella multocida [Cao 2009]
- 4-nitrophenyl O-[5-(2-fluoroacetamido)-3,5-dideoxy-D-glycero-alpha-D-galacto-2-nonulopyranosylonic acid]-(2-3)-O-beta-D-galactopyranoside + H2O -> ? (about 50% cleavage); Clostridium perfringens [Cao 2009]
- 4-nitrophenyl O-[5-(2-fluoroacetamido)-3,5-dideoxy-D-glycero-alpha-D-galacto-2-nonulopyranosylonic acid]-(2-6)-O-beta-D-galactopyranoside + H2O -> ?; Salmonella enterica subsp. enterica serovar Typhimurium, Streptococcus pneumoniae, Vibrio cholerae serotype O1, Pasteurella multocida [Cao 2009]
- 4-nitrophenyl O-[5-(2-fluoroacetamido)-3,5-dideoxy-D-glycero-alpha-D-galacto-2-nonulopyranosylonic acid]-(2-6)-O-beta-D-galactopyranoside + H2O -> ? (about 35% cleavage); Clostridium perfringens [Cao 2009]
- 4-nitrophenyl O-[5-(2-methoxyacetamido)-3,5-dideoxy-D-glycero-alpha-D-galacto-2-nonulopyranosylonic acid]-(2-3)-O-beta-D-galactopyranoside + H2O -> ?; Salmonella enterica subsp. enterica serovar Typhimurium, Streptococcus pneumoniae, Vibrio cholerae serotype O1, Pasteurella multocida [Cao 2009]
- 4-nitrophenyl O-[5-(2-methoxyacetamido)-3,5-dideoxy-D-glycero-alpha-D-galacto-2-nonulopyranosylonic acid]-(2-6)-O-beta-D-galactopyranoside + H2O -> ?; Salmonella enterica subsp. enterica serovar Typhimurium, Streptococcus pneumoniae, Vibrio cholerae serotype O1, Pasteurella multocida [Cao 2009]
- 5-acetylneuraminic acid-(alpha2,3)Galbeta-4-nitrophenol + H2O -> N-acetylneuraminic acid + 4-nitrophenol + ?; Homo sapiens [Li 2011a]
- 5-acetylneuraminic acid-(alpha2,6)Galbeta-4-nitrophenol + H2O -> N-acetylneuraminic acid + 4-nitrophenol + ?; Homo sapiens [Li 2011a]
- 5-azidoacetylneuraminic acid-(alpha2,3)Galbeta-4-nitrophenol + H2O -> N-azidoacetylneuraminic acid + 4-nitrophenol + ?; Homo sapiens [Li 2011a]
- 5-azidoacetylneuraminic acid-(alpha2,6)Galbeta-4-nitrophenol + H2O -> N-azidoacetylneuraminic acid + 4-nitrophenol + ?; Homo sapiens [Li 2011a]
- 5-bromo-4-chloro-3-indolyl-alpha-D-N-acetylneuraminic acid + H2O -> 5-bromo-4-chloro-3-hydroxyindole + N-acetylneuraminic acid; Clostridium perfringens, Clostridium perfringens CN3718 [Li 2014]
- 5-bromo-4-chloro-3-indolyl-alpha-D-N-acetylneuraminic acid + H2O -> ?; Clostridium perfringens, Clostridium perfringens type A [Chiarezza 2009]
- 5-bromo-4-chloro-indolyl beta-D-galactopyranosyl-alpha-2,6-N-acetyl-neuraminic acid + H2O -> ?; Akkermansia muciniphila, Akkermansia muciniphila DSM 22959 [Huang 2015]
- 5-fluoroacetylneuraminic acid-(alpha2,3)Galbeta-4-nitrophenol + H2O -> N-fluoroacetylneuraminic acid + 4-nitrophenol + ?; Homo sapiens [Li 2011a]
- 5-fluoroacetylneuraminic acid-(alpha2,6)Galbeta-4-nitrophenol + H2O -> N-fluoroacetylneuraminic acid + 4-nitrophenol + ?; Homo sapiens [Li 2011a]
- 5-N-acetyl-2-O-(3-methoxyphenyl)-alpha-D-neuraminic acid + H2O -> ?; unidentified influenza virus, unidentified influenza virus A (H3N2) [Cabezas 1980]
- 6'-sialyllactose + H2O -> sialic acid + lactose; Oryzias latipes, Oreochromis niloticus, Clostridium perfringens [Shiozaki 2014, Chigwechokha 2014, Gattu 2017]
- 6'-sialyllactose + H2O -> sialic acid + lactose (isoform Neu3a shows low activity); Oreochromis niloticus [Chigwechokha 2014]
- 6'-sialyllactose + H2O <=> sialic acid + lactose; Bacteroides fragilis, Bacteroides fragilis NCTC 9343 [Guo 2018]
- 8-fluoromethylumbelliferyl alpha-2-oxo-3-deoxy-D-glycero-D-galacto-nononylgalactopyranoside + H2O -> 8-fluoromethylumbelliferyl alpha-D-galactopyranoside + 3-deoxy-D-glycero-alpha-D-galacto-non-2-ulopyranosonate; Aspergillus fumigatus, Aspergillus fumigatus Af293 [Yeung 2013]
- alpha(2-3')-sialyllactose + H2O -> sialic acid + lactose (nanH encoded enzyme is highly specific for the (2-3')-sialyllactose); Pasteurella multocida [Mizan 2000]
- alpha(2-3')-sialyllactose + H2O -> sialic acid + lactose (the nanB encoded enzyme hydrolyzes both 2-3'- and 2-6'-sialyllactose); Pasteurella multocida [Mizan 2000]
- alpha(2-3)-sialyllactose + H2O -> sialic acid + lactose; Entamoeba histolytica, Trypanosoma evansi, Pseudomonas aeruginosa [Nok 2003a, Nok 2003b, Xu 2009]
- alpha(2-3)-sialyllactose + H2O -> sialic acid + lactose (89.8% activity compared to alpha(2-6)-sialyllactose); Corynebacterium diphtheriae, Corynebacterium diphtheriae KCTC3075 [Kim 2010]
- alpha(2-3)-sialyllactose + H2O -> sialic acid + lactose (formation of a covalent sialyl-enzyme intermediate); Trypanosoma cruzi [Amaya 2004]
- alpha(2-3)-sialyllactose + H2O -> sialic acid + lactose (high activity); Patiria pectinifera [Iriyama 2000]
- alpha(2-3)-sialyllactose + H2O -> sialic acid + lactose (preference for alpha(2-3)-linkages); influenza A virus [de Barros 2003]
- alpha(2-3)sialyllactose + H2O -> sialic acid + lactose; Homo sapiens [Tringali 2004]
- alpha(2-3)sialylparagloboside + H2O -> ?; Homo sapiens [Tringali 2004]
- alpha(2-6')-sialyllactose + H2O -> sialic acid + lactose (the nanB encoded enzyme hydrolyzes both (2-3')- and (2-6')-sialyllactose, the latter substrate is preferred); Pasteurella multocida [Mizan 2000]
- alpha(2-6)-sialyllactose + H2O -> sialic acid + lactose; Patiria pectinifera, influenza A virus, Trypanosoma evansi, Homo sapiens, Trypanosoma cruzi, Clostridium perfringens, Vibrio cholerae serotype O1, Streptococcus pneumoniae, Escherichia phage K1F [Iriyama 2000, de Barros 2003, Nok 2003b, Arioka 2010, Nguyen 2010, Parker 2009, Morley 2009]
- alpha(2-6)-sialyllactose + H2O -> sialic acid + lactose (100% activity); Corynebacterium diphtheriae, Corynebacterium diphtheriae KCTC3075 [Kim 2010]
- alpha(2-6)-sialyllactose + H2O -> sialic acid + lactose (DELTA15Pd2,6ST-catalyzed trans-sialidase reactions follow a ping-pong bi-bi reaction mechanism, DELTA15Pd2,6ST preferentially cleaves alpha2,6-linked sialic acid); Photobacterium damselae [Cheng 2010]
- alpha(2-6)-sialyllactose + H2O -> sialic acid + lactose (low activity); Entamoeba histolytica [Nok 2003a]
- alpha-acid glycoprotein + H2O -> ?; Homo sapiens [Tringali 2004]
- alpha-acid glycoprotein + H2O -> sialic acid + ?; Pasteurella multocida [Mizan 2000]
- alpha-phenyl-N-acetylneuraminoside + H2O -> ?; Sus scrofa [Tuppy 1968]
- alpha-sialyllactose + H2O -> ?; Erysipelothrix rhusiopathiae [Abrashev 2000]
- alpha-sialyllactose + H2O -> sialic acid + lactose; Clostridium chauvoei, Clostridium chauvoei NC08596, Clostridium perfringens, Paenarthrobacter ureafaciens, Vibrio cholerae serotype O1, Trichomonas vaginalis, Arthrobacter sp., Corynebacterium diphtheriae, Paeniclostridium sordellii, Streptococcus sp., Paeniclostridium sordellii G12 [Heuermann 1991, Inoue 2001, Abrashev 2000]
- alpha1-acid glycoprotein + H2O -> ?; Streptococcus oralis, Bacteroides thetaiotaomicron, Bacteroides thetaiotaomicron VPI-5482 [Byers 2000, Park 2013]
- alpha2,3-sialyllactose + H2O -> sialic acid + lactose; Homo sapiens [Ha 2005]
- apotransferrin + H2O -> sialic acid + ?; Pasteurella multocida [Mizan 2000]
- bovine gland submaxillary gland mucin + H2O -> ?; Homo sapiens [Tringali 2004]
- bovine submaxillary gland mucin + H2O -> sialic acid + ?; Pasteurella multocida [Mizan 2000]
- bovine submaxillary mucin + H2O -> sialic acid + ?; Streptococcus sp. [Abrashev 2000]
- Candida albicans cells + H2O -> desialylated Candida albicans cells + sialic acid; influenza A virus [de Barros 2003]
- casein glycomacropeptide + H2O -> sialic acid + ?; Trypanosoma rangeli [Zeuner 2014]
- casein glycomacropeptide + lactose -> 3'-sialyllactose + ?; Trypanosoma rangeli [Zeuner 2014]
- Collocalia mucoid + H2O -> sialic acid + ? (substrate contains a large number of terminal sialic acids); Arthrobacter sp. [Abrashev 2000]
- colomic acid + H2O -> sialic acid + lactose (low activity); Trypanosoma evansi [Nok 2003b]
- colominic acid + H2O -> ?; Homo sapiens, Rattus norvegicus, unidentified influenza virus, unidentified influenza virus A (H3N2), Bacteroides fragilis, Bacteroides fragilis SBT3182, Bacteroides thetaiotaomicron, Bacteroides thetaiotaomicron VPI-5482, Oreochromis niloticus, Bacteroides fragilis NCTC 9343 [Hiraiwa 1987, Miyagi 1986, Cabezas 1980, Tanaka 1992, Park 2013, Chigwechokha 2014, Guo 2018]
- colominic acid + H2O -> sialic acid + lactose; Patiria pectinifera [Iriyama 2000]
- colominic acid + H2O -> sialic acid + lactose (i.e. (2-8')-sialyllactose); Pasteurella multocida [Mizan 2000]
- envelope glycoprotein + H2O -> sialic acid + ?; Paenarthrobacter ureafaciens [Tanaka 2010]
- fetuin + H2O -> ?; Homo sapiens, Asterias rubens, unidentified influenza virus, Rattus norvegicus, Bacteroides fragilis, Corynebacterium ulcerans, Mannheimia haemolytica, Pseudomonas aeruginosa, Pseudomonas aeruginosa Mu 15, Oryctolagus cuniculus, Macrobdella sp., Trypanosoma vivax, Trypanosoma vivax Agai, Trypanosoma vivax Agari, Clostridium chauvoei, Clostridium chauvoei Jakari, Bacteroides thetaiotaomicron, Bacteroides thetaiotaomicron VPI-5482, Oreochromis niloticus, influenza A virus H1N1, influenza A virus H5N1 [Schauer 1989, Hiraiwa 1987, Arora 1986, Miyagi 1986, Berg 1983, Vertiev 1981, Tabatabai 1981, Leprat 1980, Thomas 1979, Srivastava 1977, Chou 1994, Buratai 2006, Tringali 2004, Ha 2005, Useh 2006, Park 2013, Chigwechokha 2014, Du 2018, Prevato 2015]
- fetuin + H2O -> ? (about 5% activity compared to ganglioside GD3); Homo sapiens [Hata 2015]
- fetuin + H2O -> ? (isoform Neu3a shows low activity); Oreochromis niloticus [Chigwechokha 2014]
- fetuin + H2O -> Neu5Ac + ?; Trypanosoma vivax, Trypanosoma vivax Agai, Trypanosoma vivax Agari [Buratai 2006]
- fetuin + H2O -> sialic acid + ?; Patiria pectinifera, Pasteurella multocida, Entamoeba histolytica, Trypanosoma evansi [Iriyama 2000, Mizan 2000, Nok 2003a, Nok 2003b]
- ganglioside GD1a + H2O -> ?; Homo sapiens, Rattus norvegicus, Bos taurus, Oryctolagus cuniculus, Oreochromis niloticus [Hiraiwa 1987, Miyagi 1986, Preti 1974, Chen 1994, Tringali 2004, Ha 2005, Chigwechokha 2014, Albohy 2015]
- ganglioside GD1a + H2O -> ganglioside GM1 + sialic acid; Homo sapiens [Wang 2004]
- ganglioside GD1a + H2O -> sialic acid + ?; Patiria pectinifera, Pasteurella multocida, Mus musculus [Iriyama 2000, Mizan 2000, Papini 2004]
- ganglioside GD1a + H2O -> sialic acid + ganglioside GM1; Homo sapiens [Wang 2009b]
- ganglioside GD1b + H2O -> ?; Homo sapiens, Rattus norvegicus, Bos taurus, Oryctolagus cuniculus [Hiraiwa 1987, Miyagi 1986, Preti 1974, Tallman J.F.; Brady 1973, Chen 1994, Tringali 2004, Ha 2005, Albohy 2015]
- ganglioside GD1b + H2O -> sialic acid + ?; Patiria pectinifera [Iriyama 2000]
- ganglioside GD3 + H2O -> ?; Homo sapiens, Oreochromis niloticus [Ha 2005, Chigwechokha 2014]
- ganglioside GD3 + H2O -> ? (isoform Neu3a shows highest activity with ganglioside GD3); Oreochromis niloticus [Chigwechokha 2014]
- ganglioside GD3 + H2O -> N-acetylneuraminate + ganglioside GM3 (100% activity); Homo sapiens [Hata 2015]
- ganglioside GM1 + H2O -> ?; Homo sapiens, Oryctolagus cuniculus, Rattus norvegicus [Tallman J.F.; Brady 1973, Chen 1994, Sagawa 1990]
- ganglioside GM2 + H2O -> ?; Homo sapiens [Tallman J.F.; Brady 1973]
- ganglioside GM2 + H2O -> sialic acid + ?; Trypanosoma evansi [Nok 2003b]
- ganglioside GM3 + H2O -> ?; Homo sapiens, Oryctolagus cuniculus, Rattus norvegicus, Oreochromis niloticus [Lieser 1989, Hiraiwa 1987, Hiraiwa 1988, Chen 1994, Sagawa 1990, Tringali 2004, Ha 2005, Sandbhor 2011, Chigwechokha 2014, Albohy 2015]
- ganglioside GM3 + H2O -> N-acetylneuraminate + beta-D-galactosyl-(1->4)-beta-D-glucosylceramide; Homo sapiens [Hunter 2018]
- ganglioside GM3 + H2O -> N-acetylneuraminate + beta-D-galactosyl-(1->4)-beta-D-glucosylceramide (about 60% activity compared to ganglioside GD3); Homo sapiens [Hata 2015]
- ganglioside GM3 + H2O -> sialic acid + ?; Mus musculus [Papini 2004]
- ganglioside GM3 + H2O -> sialic acid + ? (best substrate); Patiria pectinifera [Iriyama 2000]
- ganglioside GM3(Neu5Ac) + H2O -> desialylated ganglioside GM3 + sialic acid (i.e. Neu5Acalpha(2-3)-Galbeta(1-4)-Glcbeta(1-1)-Cer); Cricetulus griseus [Muething 2001]
- ganglioside GM3(Neu5Gc) + H2O -> desialylated ganglioside GM3 + sialic acid (i.e. Neu5Gcalpha(2-3)-Galbeta(1-4)-Glcbeta(1-1)-Cer); Cricetulus griseus [Muething 2001]
- ganglioside GQ1 + H2O -> ?; Bos taurus [Preti 1974]
- ganglioside GT1 + H2O -> ?; Homo sapiens [Tallman J.F.; Brady 1973]
- ganglioside GT1b + H2O -> ?; Bos taurus, Homo sapiens [Preti 1974, Tringali 2004, Albohy 2015]
- ganglioside GT1b + H2O -> sialic acid + ?; Pasteurella multocida [Mizan 2000]
- ganglioside IV3-alpha-Neu5Ac-nLc4Cer + H2O -> desialylated ganglioside nLc4Cer + sialic acid (i.e. Neu5Acalpha(2-3)-Galbeta(1-4)GcNAcbeta(1-3)-Galbeta(1-4)-Glcbeta(1-1)-Cer); Cricetulus griseus [Muething 2001]
- ganglioside VI3-alpha-Neu5Ac-nLc6Cer + H2O -> desialylated ganglioside nLc6Cer + sialic acid (i.e. Neu5Acalpha(2-3)-Galbeta(1-4)GcNAcbeta(1-3)-Galbeta(1-4)-GlcNAcbeta(1-3)-Galbeta(1-4)-Glcbeta(1-1)-Cer); Cricetulus griseus [Muething 2001]
- glucomacropeptide + H2O -> ?; Aeromonas sp., Aeromonas sp. 40/02 [Engibarov 2015]
- glucomacropeptide + H2O -> ? (sialidase isoenzyme NA1); Glutamicibacter nicotianae [Abrashev 2005]
- glucomacropeptide + H2O -> ? (sialidase isoenzyme NA2); Glutamicibacter nicotianae [Abrashev 2005]
- methyl beta-lactoside + p-nitrophenyl-5,9-diacetyl neuraminic acid -> ?; Trypanosoma cruzi [Blume 2007]
- methyl beta-lactoside + p-nitrophenyl-N-acetyl heptulosonic acid -> ?; Trypanosoma cruzi [Blume 2007]
- methyl beta-lactoside + p-nitrophenyl-N-acetyl neuraminic acid -> ?; Trypanosoma cruzi [Blume 2007]
- methyl beta-lactoside + p-nitrophenyl-N-acetyl octulosonic acid -> ?; Trypanosoma cruzi [Blume 2007]
- mucin + H2O -> sialic acid + ?; Entamoeba histolytica, Trypanosoma evansi [Nok 2003a, Nok 2003b]
- mucin of bovine submaxillary gland + H2O -> sialic acid + ?; Bifidobacterium bifidum, Bifidobacterium bifidum JCM1254 [Ashida 2018]
- N-(2,4,7,8,9-penta-O-acetyl-N-acetyl-beta-D-neuraminoyl)phenylalanine methylester + H2O -> ?; Vibrio cholerae serotype O1 [Eschenfelder 1983]
- N-(4,7,8,9-tetra-O-acetyl-N-acetyl-2-O-benzyl-alpha-D-neuraminoyl)phenylalanine methylester + H2O -> ?; Vibrio cholerae serotype O1 [Eschenfelder 1983]
- N-acetylneuraminic acid-alpha-2,3-lactose + H2O -> N-acetylneuraminic acid + lactose; Actinomyces viscosus, Clostridium perfringens, Homo sapiens, Bacteroides fragilis, Streptococcus pneumoniae, Sus scrofa, Clostridium chauvoei, Clostridium chauvoei NC08596 [Teufel 1989, Bouwstra 1987, Schauer 1984b, Berg 1983, Stahl 1972, Tuppy 1968, Heuermann 1991]
- N-acetylneuraminic acid-alpha-2,6-D-galactose + H2O -> N-acetylneuraminic acid + D-galactose; Clostridium perfringens [Bouwstra 1987]
- N-acetylneuraminic acid-alpha-2,6-lactose + H2O -> N-acetylneuraminic acid + lactose; Actinomyces viscosus, Clostridium perfringens, Homo sapiens, Bacteroides fragilis, Streptococcus pneumoniae, Sus scrofa, Clostridium chauvoei, Clostridium chauvoei NC08596 [Teufel 1989, Bouwstra 1987, Schauer 1984b, Berg 1983, Stahl 1972, Tuppy 1968, Heuermann 1991]
- N-acetylneuraminyllactose + H2O -> N-acetylneuraminic acid + lactose; Homo sapiens, Arthrobacter sp., Streptococcus pneumoniae, Sus scrofa [Thomas 1979, Wang 1978, Stahl 1972, Tuppy 1968]
- N-glycoloylneuraminic acid-alpha-2,3-lactose + H2O -> ?; Homo sapiens [Schauer 1984b]
- N[(5-acetamido-3,5-dideoxy-D-glycero-alpha-D-galacto-non-2-ulopyranosyl)onate]-3,4-dimethylpyridinium + H2O -> sialic acid + 3,4-dimethylpyridine; influenza A virus [Chou 2000]
- N[(5-acetamido-3,5-dideoxy-D-glycero-alpha-D-galacto-non-2-ulopyranosyl)onate]-3-methylpyridinium + H2O -> sialic acid + 3-methylpyridine; influenza A virus [Chou 2000]
- N[(5-acetamido-3,5-dideoxy-D-glycero-alpha-D-galacto-non-2-ulopyranosyl)onate]-4-methylpyridinium + H2O -> sialic acid + 4-methylpyridine; influenza A virus [Chou 2000]
- N[(5-acetamido-3,5-dideoxy-D-glycero-alpha-D-galacto-non-2-ulopyranosyl)onate]pyridinium + H2O -> sialic acid + pyridine; influenza A virus [Chou 2000]
- Neu5(4-[(2,4-dinitrophenoxy)methyl]-1H-1,2,3-triazol-1-yl)Ac-alpha-(2->3)-Gal-beta--(1->4)-Glc-beta-n-octyl + H2O -> ?; Homo sapiens [Sandbhor 2011]
- Neu5(azido)Ac-alpha-(2->3)-Gal-beta--(1->4)-Glc-beta-n-octyl + H2O -> ?; Homo sapiens [Sandbhor 2011]
- Neu5,9-diAc(2-3)-alpha-lactose + H2O -> ? (low activity); Trypanosoma evansi [Nok 2003b]
- Neu5,9Ac2(alpha2,3)Galbeta-p-nitrophenol + H2O -> Neu5,9Ac2(alpha2,3)Gal + p-nitrophenol; Salmonella enterica subsp. enterica serovar Typhimurium, Streptococcus pneumoniae, Streptococcus sp. [Chokhawala 2007]
- Neu5,9Ac2(alpha2,3)Galbeta-p-nitrophenol + H2O -> Neu5,9Ac2(alpha2,3)Gal + p-nitrophenol (low activity); Clostridium perfringens [Chokhawala 2007]
- Neu5,9Ac2(alpha2,3)Galbeta-p-nitrophenol + H2O -> Neu5,9Ac2(alpha2,3)Gal + p-nitrophenol (weak activity); Paenarthrobacter ureafaciens [Chokhawala 2007]
- Neu5,9Ac2(alpha2,6)Galbeta-p-nitrophenol + H2O -> Neu5,9Ac2(alpha2,6)Gal + p-nitrophenol; Paenarthrobacter ureafaciens, Streptococcus sp. [Chokhawala 2007]

References:
[Teufel 1989] Teufel, M.; Roggentin, P.; Schauer, R. Properties of sialidase isolated from Actinomyces viscosus DSM 43798 (1989), Biol. Chem. Hoppe-Seyler, 370, 435-443.
[Schauer 1989] Schauer, R.; Wember, M. Isolation and characterization of a sialidase from the starfish Asterias rubens (1989), Biol. Chem. Hoppe-Seyler, 370, 183-190.
[Lieser 1989] Lieser, M.; Harms, E.; Kern, H.; Bach, G.; Cantz, M. Ganglioside GM3 sialidase activity in fibroblasts of normal individuals and of patients with sialidosis and mucolipidosis IV (1989), Biochem. J., 260, 69-74.
[Hiraiwa 1987] Hiraiwa, M.; Uda, Y.; Nishizawa, M.; Miyatake, T. Human placental sialidase: partial purification and characterization (1987), J. Biochem., 101, 1273-1279.
[Bouwstra 1987] Bouwstra, J.B.; Deyl, C.M.; Vliegenthart, J.F.G. Purification and kinetic properties of sialidase from Clostridium perfringens (1987), Biol. Chem. Hoppe-Seyler, 368, 269-275.
[Arora 1986] Arora, D.J.S.; Gabriel, L.F. Characterization of influenza virus neuraminidase with haemagglutinin activity and its comparison with that of viral neuraminidase (1986), Biochim. Biophys. Acta, 884, 73-83.
[Miyagi 1986] Miyagi, T.; Tsuiki, S. Purification and characterization of cytosolic sialidase from rat liver (1986), J. Biol. Chem., 260, 6710-6716.
[Hiraiwa 1988] Hiraiwa, M.; Uda, Y.; Nishizawa, M.; Uda, Y.; Nakajima, T.; Miyatake, T. Human placental sialidase: further purification and characterization (1988), J. Biochem., 103, 86-90.
[Schauer 1984b] Schauer, R.; Wember, M.; Tschetsche, H. Isolation and characterization of an oligosaccharide- and glycoprotein-specific sialidase from human leucocytes (1984), Hoppe-Seyler's Z. Physiol. Chem., 365, 419-426.
[Eschenfelder 1983] Eschenfelder, V.; Brossmer, R.; Wachter, M. On the specificity of sialidase: synthesis and properties of N5-acetyl-beta-D-neuraminoylpeptides - AcNeu-Gly-OH, AcNeu-Glu-OH, AcNeu-Phe-OH - and the corresponding alpha-ketosides (1983), Hoppe-Seyler's Z. Physiol. Chem., 364, 1411-1417.
[Berg 1983] Berg, J.O.; Lindqvist, L.; Andersson, G.; Nord, C.E. Neuraminidase in Bacteroides fragilis (1983), Appl. Environ. Microbiol., 46, 75-80.
[Vertiev 1981] Vertiev, Y.V.; Ezepchuk Y.V. Purification and characterization of some enzymatic properties of neuraminidase from Corynebacterium ulcerans (1981), Hoppe-Seyler's Z. Physiol. Chem., 362, 1339-1344.
[Tabatabai 1981] Tabatabai, L.B.; Frank, G.H. Neuraminidase from Pasteurella haemolytica (1981), Curr. Microbiol., 5, 203-206.
[Leprat 1980] Leprat, R.; Michel-Briand, Y. Extracellular neuraminidase production by a strain of Pseudomonas aeruginosa isolated from cystic fibrosis (1980), Ann. Microbiol., 131, 209-222.
[Cabezas 1980] Cabezas, J.A.; Calvo, P.; Eid, P.; Martin, J.; Perez, N.; Reglero, A.; Hannoun, C. Neuraminidase fro influenza virus A (H3N2) (1980), Biochim. Biophys. Acta, 616, 228-238.
[Thomas 1979] Thomas, G.H.; Reynolds, L.W.; Miller, C.S. Characterization of neuraminidase activity of cultured human fibroblasts (1979), Biochim. Biophys. Acta, 568, 39-48.
[Wang 1978] Wang, P.; Tanenbaum, S.W.; Flashner, M. Purification and properties of Arthrobacter neurminidase (1978), Biochim. Biophys. Acta, 523, 170-180.
[Srivastava 1977] Srivastava, P.N.; Abou-Issa, H. Purification and properties of rabbit spermatozoal acrosomal neuraminidase (1977), Biochem. J., 161, 193-200.
[Preti 1974] Preti, A.; Lombardo, A.; Cestaro, B.; Zambotti, S.; Tettamanti, G. Studies on brain membrane-bound neuraminidase (1974), Biochim. Biophys. Acta, 350, 406-414.
[Tallman J.F.; Brady 1973] Tallman J.F.; Brady, R.O. The purification and properties of a mammalian neuraminidase (sialidase) (1973), Biochim. Biophys. Acta, 293, 434-443.
[Stahl 1972] Stahl, W.L.; O'Tool, R.D. Pneumococcal neuraminidase: purification and properties (1972), Biochim. Biophys. Acta, 268, 480-487.
[Tuppy 1968] Tuppy, H.; Palese, P. Neuraminidase aus Schweinenieren (1968), Hoppe-Seyler's Z. Physiol. Chem., 349, 1169-1178.
[Chou 1994] Chou, M.Y.; Li, S.C.; Kiso, M.; Hasegawa, A.; Li, Y.T. Purification and characterization of sialidase L, a NeuAc alpha(2-3)Gal-specific sialidase (1994), J. Biol. Chem., 269, 18821-18826.
[Chen 1994] Chen, X.G.; Nagai, T.; Yamada, H. Sialidase in rabbit blood (1994), Eur. J. Biochem., 221, 655-664.
[Sagawa 1990] Sagawa, J.; Miyagi, T.; Tsuiki, S. Characterization of the major sialidases of various types of rat blood cells: their comparison with rat liver sialidases (1990), J. Biochem., 107, 452-456.
[Tanaka 1992] Tanaka, H.; Ito, F.; Iwasaki, T. Purification and characterization of sialidase from Bacteroides fragilis SBT3182 (1992), Biochem. Biophys. Res. Commun., 189, 524-529.
[Byers 2000] Byers, H.L.; Tarelli, E.; Homer, K.A.; Beighton, D. Isolation and characterisation of sialidase from strain of Streptococcus oralis (2000), J. Med. Microbiol., 49, 235-244.
[Heuermann 1991] Heuermann, D.; Roggentin, P.; Kleineidam, R.G.; Schauer, R. Purification and characterization of a sialidase from Clostridium chauvoei NC08596 (1991), Glycoconj. J., 8, 95-101.
[Inoue 2001] Inoue, S.; Lin, S.L.; Inoue, Y.; Groves, D.R.; Thomson, R.J.; von Itzstein, M.; Pavlova, N.V.; Li, S.C.; Li, Y.T. A unique sialidase that cleaves the Neu5Gcalpha2->5-OglycolylNeu5Gc linkage: comparison of its specificity with that of three microbial sialidases toward four sialic acid dimers (2001), Biochem. Biophys. Res. Commun., 280, 104-109.
[Wang 2004] Wang, P.; Zhang, J.; Bian, H.; Wu, P.; Kuvelkar, R.; Kung, T.T.; Crawley, Y.; Egan, R.W.; Billah, M.M. Induction of lysosomal and plasma membrane-bound sialidases in human T-cells via T-cell receptor (2004), Biochem. J., 380, 425-433.
[Muething 2001] Muething, J.; Burg, M. Characterization of cytosolic sialidase from Chinese hamster ovary cells: part II. Substrate specificity for gangliosides (2001), Carbohydr. Res., 330, 347-356.
[Iriyama 2000] Iriyama, N.; Takeuchi, N.; Shiraishi, T.; Izumi, K.; Sawada, M.T.; Takahashi, N.; Furuhata, K.; Ogura, H.; Uda, Y. Enzymatic properties of sialidase from the ovary of the starfish, Asterina pectinifera (2000), Comp. Biochem. Physiol. B, 126, 561-569.
[Abrashev 2000] Abrashev, I.; Dulguerova, G. Neuraminidases (sialidases) from bacterial origin (2000), Exp. Pathol. Parasitol., 4, 35-40.
[de Barros 2003] de Barros, J.F., Jr.; Sales Alviano, D.; da Silva, M.H.; Dutra Wigg, M.; Sales Alviano, C.; Schauer, R.; dos Santos Silva Couceiro, J.N. Characterization of sialidase from an influenza A (H3N2) virus strain: kinetic parameters and substrate specificity (2003), Intervirology, 46, 199-206.
[Chou 2000] Chou, D.T.H.; Watson, J.N.; Scholte, A.A.; Borgford, T.J.; Bennet, A.J. Effect of neutral pyridine leaving groups on the mechanisms of influenza type A viral sialidase-catalyzed and spontaneous hydrolysis reactions of alpha-D-N-acetylneuraminides (2000), J. Am. Chem. Soc., 122, 8357-8364.
[Mizan 2000] Mizan, S.; Henk, A.; Stallings, A.; Maier, M.; Lee, M.D. Cloning and characterization of sialidases with 2-6' and 2-3' sialyl lactose specificity from Pasteurella multocida (2000), J. Bacteriol., 182, 6874-6883.
[Papini 2004] Papini, N.; Anastasia, L.; Tringali, C.; Croci, G.; Bresciani, R.; Yamaguchi, K.; Miyagi, T.; Preti, A.; Prinetti, A.; Prioni, S.; Sonnino, S.; Tettamanti, G.; Venerando, B.; Monti, E. The plasma membrane-associated sialidase MmNEU3 modifies the ganglioside pattern of adjacent cells supporting its involvement in cell-to-cell interactions (2004), J. Biol. Chem., 279, 16989-16995.
[Nok 2003a] Nok, A.J.; Rivera, W. Characterization of sialidase from Entamoaeba hystolitica and possible pathogenic role in amebiasis (2003), Parasitol. Res., 89, 302-307.
[Amaya 2004] Amaya, M.F.; Watts, A.G.; Damager, I.; Wehenkel, A.; Nguyen, T.; Buschiazzo, A.; Paris, G.; Frasch, A.C.; Withers, S.G.; Alzari, P.M. Structural insights into the catalytic mechanism of Trypanosoma cruzi trans-sialidase (2004), Structure, 12, 775-784.
[Nok 2003b] Nok, A.J.; Nzelibe, H.C.; Yako, S.K. Trypanosoma evansi sialidase: surface localization, properties and hydrolysis of ghost red blood cells and brain cells-implications in trypanosomiasis (2003), Z. Naturforsch. C, 58, 594-601.
[Buratai 2006] Buratai, L.B.; Nok, A.J.; Ibrahim, S.; Umar, I.A.; Esievo, K.A. Characterization of sialidase from bloodstream forms of Trypanosoma vivax (2006), Cell Biochem. Funct., 24, 71-77.
[Abrashev 2005] Abrashev, I.; Dulguerova, G.; Dolashka-Angelova, P.; Voelter, W. Purification and characterization of a novel sialidase from a strain of Arthrobacter nicotianae (2005), J. Biochem., 137, 365-371.
[Tringali 2004] Tringali, C.; Papini, N.; Fusi, P.; Croci, G.; Borsani, G.; Preti, A.; Tortora, P.; Tettamanti, G.; Venerando, B.; Monti, E. Properties of recombinant human cytosolic sialidase HsNEU2: The enzyme hydrolyzes monomerically dispersed GM1 ganglioside molecules (2004), J. Biol. Chem., 279, 3169-3179.
[Ha 2005] Ha, K.; Cho, S.; Kang, S.; Kim, Y.; Kim, J.; Kim, C. Cloning of human liver cytosolic sialidase from genomic DNA using splicing by overlap extension and its characterization (2005), J. Microbiol. Biotechnol., 15, 722-727.
[Blume 2007] Blume, A.; Neubacher, B.; Thiem, J.; Peters, T. Donor substrate binding to trans-sialidase of Trypanosoma cruzi as studied by STD NMR (2007), Carbohydr. Res., 342, 1904-1909.
[Useh 2006] Useh, N.M.; Ajanusi, J.O.; Esievo, K.A.; Nok, A.J. Characterization of a sialidase (neuraminidase) isolated from Clostridium chauvoei (Jakari strain) (2006), Cell Biochem. Funct., 24, 347-352.
[Chokhawala 2007] Chokhawala, H.A.; Yu, H.; Chen, X. High-throughput substrate specificity studies of sialidases by using chemoenzymatically synthesized sialoside libraries (2007), ChemBioChem, 8, 194-201.
[Arioka 2010] Arioka, S.; Sakagami, M.; Uematsu, R.; Yamaguchi, H.; Togame, H.; Takemoto, H.; Hinou, H.; Nishimura, S. Potent inhibitor scaffold against Trypanosoma cruzi trans-sialidase (2010), Bioorg. Med. Chem., 18, 1633-1640.
[Nguyen 2010] Nguyen, P.H.; Nguyen, T.N.; Kang, K.W.; Ndinteh, D.T.; Mbafor, J.T.; Kim, Y.R.; Oh, W.K. Prenylated pterocarpans as bacterial neuraminidase inhibitors (2010), Bioorg. Med. Chem., 18, 3335-3344.
[Cheng 2010] Cheng, J.; Huang, S.; Yu, H.; Li, Y.; Lau, K.; Chen, X. Trans-sialidase activity of Photobacterium damsela alpha2,6-sialyltransferase and its application in the synthesis of sialosides (2010), Glycobiology, 20, 260-268.
[Parker 2009] Parker, D.; Soong, G.; Planet, P.; Brower, J.; Ratner, A.J.; Prince, A. The NanA neuraminidase of Streptococcus pneumoniae is involved in biofilm formation (2009), Infect. Immun., 77, 3722-3730.
[Chiarezza 2009] Chiarezza, M.; Lyras, D.; Pidot, S.J.; Flores-Diaz, M.; Awad, M.M.; Kennedy, C.L.; Cordner, L.M.; Phumoonna, T.; Poon, R.; Hughes, M.L.; Emmins, J.J.; Alape-Giron, A.; Rood, J.I. The NanI and NanJ sialidases of Clostridium perfringens are not essential for virulence (2009), Infect. Immun., 77, 4421-4428.
[Kim 2010] Kim, S.; Oh, D.B.; Kwon, O.; Kang, H.A. Identification and functional characterization of the NanH extracellular sialidase from Corynebacterium diphtheriae (2010), J. Biochem., 147, 523-533.
[Morley 2009] Morley, T.J.; Willis, L.M.; Whitfield, C.; Wakarchuk, W.W.; Withers, S.G. A new sialidase mechanism: bacteriophage K1F endo-sialidase is an inverting glycosidase (2009), J. Biol. Chem., 284, 17404-17410.
[Xu 2009] Xu, G.; Ryan, C.; Kiefel, M.J.; Wilson, J.C.; Taylor, G.L. Structural studies on the Pseudomonas aeruginosa sialidase-like enzyme PA2794 suggest substrate and mechanistic variations (2009), J. Mol. Biol., 386, 828-840.
[Wang 2009b] Wang, J.; Wu, G.; Miyagi, T.; Lu, Z.H.; Ledeen, R.W. Sialidase occurs in both membranes of the nuclear envelope and hydrolyzes endogenous GD1a (2009), J. Neurochem., 111, 547-554.
[Tanaka 2010] Tanaka, M.; Sun, B.; Tezuka, K.; Fujisawa, J.; Tanaka, Y.; Hoshino, H.; Miwa, M. Neuraminidase enhances the initial steps of human T-cell leukemia virus type 1 replication (2010), Microbes Infect., 12, 119-125.
[Cao 2009] Cao, H.; Li, Y.; Lau, K.; Muthana, S.; Yu, H.; Cheng, J.; Chokhawala, H.A.; Sugiarto, G.; Zhang, L.; Chen, X. Sialidase substrate specificity studies using chemoenzymatically synthesized sialosides containing C5-modified sialic acids (2009), Org. Biomol. Chem., 7, 5137-5145.
[Sandbhor 2011] Sandbhor, M.S.; Soya, N.; Albohy, A.; Zheng, R.B.; Cartmell, J.; Bundle, D.R.; Klassen, J.S.; Cairo, C.W. Substrate recognition of the membrane-associated sialidase NEU3 requires a hydrophobic aglycone (2011), Biochemistry, 50, 6753-6762.
[Li 2011a] Li, Y.; Cao, H.; Yu, H.; Chen, Y.; Lau, K.; Qu, J.; Thon, V.; Sugiarto, G.; Chen, X. Identifying selective inhibitors against the human cytosolic sialidase NEU2 by substrate specificity studies (2011), Mol. Biosyst., 7, 1060-1072.
[Engibarov 2015] Engibarov, S.; Eneva, R.; Abrashev, I. Neuraminidase (sialidase) from Aeromonas sp. strain 40/02 - isolation and partial purification (2015), Ann. Microbiol., 65, 1515–1523.
[Li 2014] Li, J.; McClane, B.A. The sialidases of Clostridium perfringens type D strain CN3718 differ in their properties and sensitivities to inhibitors (2014), Appl. Environ. Microbiol., 80, 1701-1709.
[Yeung 2013] Yeung, J.H.; Telford, J.C.; Shidmoossavee, F.S.; Bennet, A.J.; Taylor, G.L.; Moore, M.M. Kinetic and structural evaluation of selected active site mutants of the Aspergillus fumigatus KDNase (sialidase) (2013), Biochemistry, 52, 9177-9186.
[Park 2013] Park, K.H.; Kim, M.G.; Ahn, H.J.; Lee, D.H.; Kim, J.H.; Kim, Y.W.; Woo, E.J. Structural and biochemical characterization of the broad substrate specificity of Bacteroides thetaiotaomicron commensal sialidase (2013), Biochim. Biophys. Acta, 1834, 1510-1519.
[Zeuner 2014] Zeuner, B.; Luo, J.; Nyffenegger, C.; Aumala, V.; Mikkelsen, J.D.; Meyer, A.S. Optimizing the biocatalytic productivity of an engineered sialidase from Trypanosoma rangeli for 3-sialyllactose production (2014), Enzyme Microb. Technol., 55, 85-93.
[Shiozaki 2014] Shiozaki, K.; Ryuzono, S.; Matsushita, N.; Ikeda, A.; Takeshita, K.; Chigwechokha, P.K.; Komatsu, M.; Miyagi, T. Molecular cloning and biochemical characterization of medaka (Oryzias latipes) lysosomal neu4 sialidase (2014), Fish Physiol. Biochem., 40, 1461-1472.
[Chigwechokha 2014] Chigwechokha, P.K.; Komatsu, M.; Itakura, T.; Shiozaki, K. Nile Tilapia Neu3 sialidases: molecular cloning, functional characterization and expression in Oreochromis niloticus (2014), Gene, 552, 155-164.
[Albohy 2015] Albohy, A.; Richards, M.R.; Cairo, C.W. Mapping substrate interactions of the human membrane-associated neuraminidase, NEU3, using STD NMR (2015), Glycobiology, 25, 284-293.
[Hunter 2018] Hunter, C.D.; Khanna, N.; Richards, M.R.; Rezaei Darestani, R.; Zou, C.; Klassen, J.S.; Cairo, C.W. Human neuraminidase isoenzymes show variable activities for 9-O-acetyl-sialoside substrates (2018), ACS Chem. Biol., 13, 922-932 .
[Gattu 2017] Gattu, S.; Crihfield, C.L.; Holland, L.A. Microscale measurements of Michaelis-Menten constants of neuraminidase with nanogel capillary electrophoresis for the determination of the sialic acid linkage (2017), Anal. Chem., 89, 929-936 .
[Guo 2018] Guo, L.; Chen, X.; Xu, L.; Xiao, M.; Lu, L. Enzymatic synthesis of 6-sialyllactose, a dominant sialylated human milk oligosaccharide, by a novel exo-alpha-sialidase from Bacteroides fragilis NCTC9343 (2018), Appl. Environ. Microbiol., 84, e00071-18 .
[Ashida 2018] Ashida, H.; Tanigawa, K.; Kiyohara, M.; Katoh, T.; Katayama, T.; Yamamoto, K. Bifunctional properties and characterization of a novel sialidase with esterase activity from Bifidobacterium bifidum (2018), Biosci. Biotechnol. Biochem., 82, 2030-2039 .
[Hata 2015] Hata, K.; Tochigi, T.; Sato, I.; Kawamura, S.; Shiozaki, K.; Wada, T.; Takahashi, K.; Moriya, S.; Yamaguchi, K.; Hosono, M.; Miyagi, T. Increased sialidase activity in serum of cancer patients Identification of sialidase and inhibitor activities in human serum (2015), Cancer Sci., 106, 383-389 .
[Huang 2015] Huang, K.; Wang, M.M.; Kulinich, A.; Yao, H.L.; Ma, H.Y.; Martinez, J.E.; Duan, X.C.; Chen, H.; Cai, Z.P.; Flitsch, S.L.; Liu, L.; Voglmeir, J. Biochemical characterisation of the neuraminidase pool of the human gut symbiont Akkermansia muciniphila (2015), Carbohydr. Res., 415, 60-65 .
[Du 2018] Du, W.; Dai, M.; Li, Z.; Boons, G.J.; Peeters, B.; van Kuppeveld, F.J.M.; de Vries, E.; de Haan, C.A.M. Substrate binding by the second sialic acid-binding site of influenza A virus N1 neuraminidase contributes to enzymatic activity (2018), J. Virol., 92, e01243-18.
[Prevato 2015] Prevato, M.; Ferlenghi, I.; Bonci, A.; Uematsu, Y.; Anselmi, G.; Giusti, F.; Bertholet, S.; Legay, F.; Telford, J.L.; Settembre, E.C.; Maione, D.; Cozzi, R. Expression and characterization of recombinant, tetrameric and enzymatically active influenza neuraminidase for the setup of an enzyme-linked lectin-based assay (2015), PLoS ONE, 10, e0135474 .